enviPath rule Stilbene derivative > Aldo/Keto derivative + Aldo/Keto derivative: [H:21][#8:20]-[c:16]1[c:5][c:8][c:14](\[#6:2]=[#6:1](/[#6:15])-[c:10]2[c:11][c:12][c:17](-[#8:18][H:19])[c:13][c:9]2)[c:7][c:6]1>>[H:21][#8:20]-[c:16]1[c:6][c:7][c:14](-[#6:2]=O)[c:8][c:5]1.[H:19][#8:18]-[c:17]1[c:13][c:9][c:10]([c:11][c:12]1)-[#6:1](-[#6:15])=O

[H:21][#8:20]-[c:16]1[c:5][c:8][c:14](\[#6:2]=[#6:1](/[#6:15])-[c:10]2[c:11][c:12][c:17](-[#8:18][H:19])[c:13][c:9]2)[c:7][c:6]1
[H:21][#8:20]-[c:16]1[c:6][c:7][c:14](-[#6:2]=O)[c:8][c:5]1.[H:19][#8:18]-[c:17]1[c:13][c:9][c:10]([c:11][c:12]1)-[#6:1](-[#6:15])=O